EC 2.5.1.16: spermidine synthase (BRENDA) (part 2 of 4)
Reaction: S-adenosyl 3-(methylthio)propylamine + putrescine = S-methyl-5'-thioadenosine + spermidine

Samejima, K.; Raina, A.; Yamanoha, B.; Eloranta, T. Purification of putrescine aminopropyltransferase (spermidine synthase) from eukaryotic tissues (1983), Methods Enzymol., 94, 270-276.
Organisms: Bos taurus, Rattus norvegicus
Natural substrates and products: S-adenosyl-3-methylthio-1-propylamine + 1,4-diaminobutane -> 5'-methylthioadenosine + spermidine [Rattus norvegicus, Bos taurus]
Substrates and products: S-adenosyl-(5')-3-methylthio-1-propylamine + 1,4-diaminobutane -> 5'-methylthioadenosine + spermidine [Rattus norvegicus, Bos taurus]; S-adenosyl-(5')-3-methylthio-1-propylamine + 1,6-diaminohexane -> ? [Rattus norvegicus, Bos taurus]; S-adenosyl-3-methylthio-1-propylamine + 1,5-diaminopentane -> 5'-methylthioadenosine + N-(3-aminopropyl)-1,5-diaminopentane [Rattus norvegicus, Bos taurus]
Inhibitors (-): 5'-methylthioadenosine (weak inhibition) [Bos taurus, Rattus norvegicus]
KM: 0.01 mM for S-adenosyl-(5')-3-methylthio-1-propylamine (pH 7.2, 37ºC) [Rattus norvegicus, Bos taurus]; 0.03 mM for 1,4-diaminobutane (pH 7.2, 37ºC) [Bos taurus]; 0.1 mM for 1,4-diaminobutane (pH 7.2, 37ºC) [Rattus norvegicus]
Specific activity: 0.712 µmol/min/mg [Bos taurus]; 1.3 µmol/min/mg [Rattus norvegicus]
Source tissue: brain [Rattus norvegicus, Bos taurus]; prostate gland (ventral) [Rattus norvegicus]
Subunits: dimer (2 * 37000, SDS-PAGE) [Rattus norvegicus]; dimer (2 * 35800, SDS-PAGE) [Bos taurus]
Molecular weight: 35800 Da (2 * 35800, SDS-PAGE) [Bos taurus]; 37000 Da (2 * 37000, SDS-PAGE) [Rattus norvegicus]; 73000 Da (gel filtration) [Rattus norvegicus, Bos taurus]
Temperature optimum: 37 °C (assay at) [Rattus norvegicus, Bos taurus]
Storage: 0°C, in buffer containing 3 M NaCl, 1 mM DTT and 0.05-0.25 mM decarboxylated S-adenosylmethionine, several months [Rattus norvegicus, Bos taurus]
Purification: extraction, ammonium sulfate fractionation, chromatography on DEAE-cellulose, affinity chromatography, gel filtration, 4480fold purified [Rattus norvegicus]; extraction, ammonium sulfate fractionation, chromatography on DEAE-Cellulose, chromatography on hydroxyapatite, chromatography on ATPA-Sepharose, gel filtration [Bos taurus]

Bowman, W.H.; White Tabor, C.; Tabor, H. Spermidine biosynthesis. Purification and properties of propylamine transferase from Escherichia coli (1973), J. Biol. Chem., 248, 2480-2486.
Organisms: Escherichia coli
Protein: W strain
Natural substrates and products: S-adenosyl-3-methylthio-1-propylamine + 1,4-diaminobutane -> 5'-methylthioadenosine + spermidine
Substrates and products: S-adenosyl-(5')-3-methylthio-1-propylamine + 1,4-diaminobutane -> 5'-methylthioadenosine + spermidine; S-adenosyl-(5')-3-methylthio-1-propylamine + 1,4-diaminobutane => 5'-methylthioadenosine + spermidine; S-adenosyl-(5')-3-methylthio-1-propylamine + spermidine -> 5'-methylthioadenosine + spermine (at a reduced rate; product: the reaction rate is slower than with 1,4-diaminobutane); S-adenosyl-3-methylthio-1-propylamine + 1,5-diaminopentane -> 5'-methylthioadenosine + N-(3-aminopropyl)-1,5-diaminopentane
Inhibitors (-): 5'-ethylthioadenosine; inhibition by end products of reaction; no inhibition by phenylhydrazine, semicarbazide, sodium borohydride, NaCN, KCl, NH4Cl, MgCl2, CaCl2, NaNO3, Na2SO4, Na2HPO4; N-ethylmaleimide; p-hydroxymercuribenzoate (2-mercaptoethanol restores activity); spermidine
KM: 0.0022 mM for S-adenosyl-3-methylthio-1-propylamine (pH 8.0, 37ºC, fluorometric assay); 0.012 mM for 1,4-diaminobutane (pH 8.8, 37ºC, spectrophotometric assay)
Specific activity: 1.83 µmol/min/mg
Subunits: dimer (2 * 30000-35000, SDS-PAGE); dimer (2 * 37000-38000, high speed sedimentation equilibrium centrifugation in 6 M guanidine-HCl and 0.1 M 2-mercaptoethanol)
Molecular weight: 70600 Da (W strain, sedimentation equilibrium centrifugation); 73000 Da (W strain)
pH optimum: 10.4 (65% rate of reaction at pH 8.6 and 93% rate of reaction at pH 10.6)
pH range: 8.6-10.6 (about 65% of maximal activity at pH 8.6 and about 90% of maximal activity at pH 10.6)
Temperature optimum: 37 °C (assay at)
Thermal stability: 50 °C (at least 30 min stable in 0.01 M Tris-HCl buffer, pH 8, 1 mM EDTA)
Stability: freeze-thawing inactivates
Storage: -20°C, partially purified enzyme, several weeks with less than 20% loss of activity; 0-4°C, purified enzyme, 10-20% loss of activity within 6 months
Purification: 2000fold purified

White Tabor, C.; Tabor, H. Putrescine aminopropyltransferase (Escherichia coli) (1983), Methods Enzymol., 94, 265-270.
Organisms: Escherichia coli
Natural substrates and products: S-adenosyl-3-methylthio-1-propylamine + 1,4-diaminobutane -> 5'-methylthioadenosine + spermidine
Substrates and products: S-adenosyl-(5')-3-methylthio-1-propylamine + 1,4-diaminobutane -> 5'-methylthioadenosine + spermidine; S-adenosyl-(5')-3-methylthio-1-propylamine + spermidine -> 5'-methylthioadenosine + spermine (at a reduced rate); S-adenosyl-3-methylthio-1-propylamine + 1,5-diaminopentane -> 5'-methylthioadenosine + N-(3-aminopropyl)-1,5-diaminopentane
Inhibitors (-): 5'-ethylthioadenosine; inhibition by end products of reaction; no inhibition by carbonyl binding reagents; N-ethylmaleimide; p-hydroxymercuribenzoate; spermidine
KM: 0.0022 mM for S-adenosyl-3-methylthio-1-propylamine (pH 8.2, 37ºC, spectrophotometric assay); 0.012 mM for 1,4-diaminobutane (pH 8.2, 37ºC, spectrophotometric assay)
Specific activity: 1.83 µmol/min/mg
Subunits: dimer (2 * 35000, sedimentation equilibrium centrifugation and SDS-PAGE)
Molecular weight: 35000 Da (2 * 35000, sedimentation equilibrium centrifugation and SDS-PAGE); 72000 Da (W strain)
pH optimum: 10.4
Temperature optimum: 37 °C (assay at)
Thermal stability: 50 °C
Stability: freeze-thawing inactivates
Storage: 0-4°C, purified enzyme, 10-20% loss of activity within 6 months
Purification: extraction, ammonium sulfate fractionation, chromatography on calcium phosphate cellulose, DEAE-Sephadex, chromatography on hydroxyapatite, disc gel electrophoresis

Zappia, V.; Cacciapuoti, G.; Pontoni, G.; Oliva, A. Mechanism of propylamine-transfer reactions. Kinetic and inhibition studies on spermidine synthase from Escherichia coli (1980), J. Biol. Chem., 255, 7276-7280.
Organisms: Escherichia coli
Inhibitors (-): deaminated analogs of decarboxy-S-adenosyl-(5')-3-methylthiopropylamine (competitive inhibition with 1,4-diaminobutane and non-competitive with decarboxy-S-adenosyl-(5')-3-methylthiopropylamine); no inhibition by 1,4-diaminobutane; S-Adenosyl(5')-3-methylthiopropanol (kinetics); S-adenosyl-(5')-3-methylthio-1-propylamine (competitive substrate inhibition); S-Inosyl(5')-3-methylthiopropylamine (not S-inosyl(5')-3-methylthiopropanol)
Temperature optimum: 37 °C (assay at)

Samejima, K.; Yamanoha, B. Purification of spermidine synthase from rat ventral prostate by affinity chromatography on immobilized S-adenosyl(5)-3-thiopropylamine (1982), Arch. Biochem. Biophys., 216, 213-222.
Organisms: Escherichia coli, Rattus norvegicus, Rattus norvegicus Wistar
Protein: Wistar strain [Rattus norvegicus, Rattus norvegicus Wistar]
Natural substrates and products: S-adenosyl-3-methylthio-1-propylamine + 1,4-diaminobutane -> 5'-methylthioadenosine + spermidine [Escherichia coli, Rattus norvegicus, Rattus norvegicus Wistar]
Substrates and products: S-adenosyl-(5')-3-methylthio-1-propylamine + 1,4-diaminobutane -> 5'-methylthioadenosine + spermidine [Escherichia coli]; S-adenosyl-(5')-3-methylthio-1-propylamine + 1,4-diaminobutane -> 5'-methylthioadenosine + spermidine (linear at least up to 6 nmol of spermidine formed, linearity not maintained in the absence of DTT) [Rattus norvegicus, Rattus norvegicus Wistar]; S-adenosyl-3-methylthio-1-propylamine + 1,5-diaminopentane -> 5'-methylthioadenosine + N-(3-aminopropyl)-1,5-diaminopentane (product: aminopropylcadaverine) [Escherichia coli]; S-adenosyl-3-methylthio-1-propylamine + 1,5-diaminopentane -> 5'-methylthioadenosine + N-(3-aminopropyl)-1,5-diaminopentane (20 times less active than 1,4-diaminobutane at the same concentration) [Rattus norvegicus, Rattus norvegicus Wistar]
Metals and ions: K+ (10 mM, activity increases by 20%) [Rattus norvegicus]; Mg2+ (10 mM, activity increases 20%) [Rattus norvegicus]; Na+ (10 mM, activity increases by 20%) [Rattus norvegicus]
Inhibitors (-): 1,5-Diaminopentane (weak, competitive) [Rattus norvegicus]; 5'-deoxy-5'-methylthioadenosine (above 0.05 mM) [Rattus norvegicus]; 5'-deoxy-5'-methylthiotubercidine [Rattus norvegicus]; no inhibition by 1,4-diaminobutane [Escherichia coli]; no inhibition by putrescine up to 10 mM [Rattus norvegicus]; N-ethylmaleimide [Escherichia coli, Rattus norvegicus]; PCMB [Rattus norvegicus]; S-adenosyl-(5')-3-methylthio-1-propylamine (competitive substrate inhibition) [Escherichia coli]
KM: 0.1 mM for 1,4-diaminobutane (pH 7.2, 37ºC) [Rattus norvegicus]; 1.1 mM for S-adenosyl-(5')-3-methylthio-1-propylamine (pH 7.2, 37ºC) [Rattus norvegicus]
Specific activity: 1.3 µmol/min/mg [Rattus norvegicus]
Source tissue: prostate gland [Rattus norvegicus]
Subunits: dimer [Escherichia coli]; dimer (2 * 37000, SDS-PAGE) [Rattus norvegicus]
Molecular weight: 37000 Da (2 * 37000, SDS-PAGE) [Rattus norvegicus]; 73000 Da [Escherichia coli]; 73000 Da (gel filtration) [Rattus norvegicus]
pH optimum: pI 5.3 [Rattus norvegicus]; 10 [Rattus norvegicus]
Temperature optimum: 37 °C (assay at) [Escherichia coli, Rattus norvegicus]
pH stability: 10 (95% loss of activity after 30 min) [Rattus norvegicus]; 10.4 (above, rapid loss of activity) [Rattus norvegicus]
Stability: DTT stabilizes [Rattus norvegicus]; freeze-thawing inactivates [Escherichia coli, Rattus norvegicus]
Storage: 0ºC, 30% loss of activity after 4 months [Rattus norvegicus]
Purification: affinity chromatography on S-adenosyl(5')-3-thiopropylamine-Sepharose [Rattus norvegicus]

Graser, G.; Hartmann T. Biosynthesis of spermidine, a direct precursor of pyrrolizidine alkaloids in root cultures of Senecio vulgaris L. (2000), Planta, 211, 239-245.
Organisms: Senecio vulgaris
Substrates and products: S-adenosyl-(5')-3-methylthio-1-propylamine + 1,4-diaminobutane -> 5'-methylthioadenosine + spermidine
Inhibitors (-): 1,3-diaminopropane (96% inhibition at 0.01 mM and 100% inhibition at 0.1 mM); 5'-methylthioadenosine (83% inhibition at 0.01 mM and 22% inhibition at 1 mM); agmatine (89% inhibition at 0.1 mM and 61% inhibition at 1 mM); arginine (98% inhibition at 0.01 mM, 95% inhibition at 0.1 mM and 84% inhibition at 1 mM); cadaverine (77% inhibition at 0.01 mM and 22% inhibition at 1 mM); Cyclohexylamine; Homospermidine (95% inhibition at 0.01 mM, 92% inhibition at 0.1 mM and 30% inhibition at 1 mM); S-adenosyl-(5')-3-methylthio-1-propylamine (complete inhibition at 0.080 mM); spermidine (product inhibition at physiological concentrations); spermine (99% inhibition at 0.1 mM and 90% inhibition at 1 mM)
KM: 0.004 mM for S-adenosyl-(5')-3-methylthio-1-propylamine (pH 7.5, 34ºC); 0.021 mM for 1,4-diaminobutane (pH 7.5, 34ºC)
Source tissue: root (10 days old)
Molecular weight: 37000 Da (gel filtration)
pH optimum: 7.7 (in Gly-NaOH buffer)
pH range: half-maximal activities at pH 7.2 and 8.4
Temperature optimum: 34 °C (assay at)
Thermal stability: 37 °C (above, progressive inactivation)
Storage: -20ºC, partially purified enzyme, 0.1 M NaCl and 1% bovine serum albumin, loss of 50% of activity after 15 days; 4ºC, crude extracts, loss of activity within 24 hours
Purification: partial, streptomycin sulfate precipitation, ammonium sulfate fractionation and gel filtration, 18fold purified

Panicot, M.; Minguet, E.G.; Ferrando, A.; Alcázar, R.; Blázquez, M.A.; Carbonell, J.; Altabella, T.; Koncz, C.; Tiburcio, A.F. A polyamine metabolon involving aminopropyl transferase complexes in Arabidopsis (2002), Plant Cell, 14, 2539-2551.
Organisms: Arabidopsis thaliana
Protein: SPDS1 and SPDS2, multiprotein complex with SPMS
Subunits: protein complexes
Molecular weight: 650000-750000 Da (gel filtration)
pH optimum: pI 4.61 for SPDS1 and pI 4.32 for SPDS2
Names used: SPDS

Hashimoto T.; Tamaki, K.; Suzuki, K.; Yamada, Y. Molecular cloning of plant spermidine synthases (1998), Plant Cell Physiol., 39, 73-79.
Organisms: Arabidopsis thaliana, Hyoscyamus niger, Nicotiana sylvestris
Natural substrates and products: S-adenosyl-3-methylthio-1-propylamine + 1,4-diaminobutane -> 5'-methylthioadenosine + spermidine [Arabidopsis thaliana, Nicotiana sylvestris, Hyoscyamus niger]
Substrates and products: S-adenosyl-(5')-3-methylthio-1-propylamine + 1,4-diaminobutane -> 5'-methylthioadenosine + spermidine [Arabidopsis thaliana, Nicotiana sylvestris, Hyoscyamus niger]
Source tissue: leaf [Nicotiana sylvestris]; root [Nicotiana sylvestris]; stem [Nicotiana sylvestris]
Molecular weight: 34000-35000 Da (prediction from cDNA sequences) [Nicotiana sylvestris, Hyoscyamus niger]
Cloning: expression in Escherichia coli [Arabidopsis thaliana, Nicotiana sylvestris, Hyoscyamus niger]
Purification: metal affinity chromatography [Arabidopsis thaliana, Nicotiana sylvestris, Hyoscyamus niger]
Names used: SPDS []

Yoon, S.O.; Lee, Y.S.; Lee, S.H.; Cho, Y.D. Polyamine synthesis in plants: isolation and characterization of spermidine synthase from soybean (Glycine max) axes (2000), Biochim. Biophys. Acta, 1475, 17-26.
Organisms: Glycine max
Protein: soybean
Reaction and mechanism: S-adenosyl 3-(methylsulfanyl)propylamine + putrescine = S-methyl-5'-thioadenosine + spermidine (uni uni uni uni ping pong mechanism)
Natural substrates and products: S-adenosyl-3-methylthio-1-propylamine + 1,4-diaminobutane -> 5'-methylthioadenosine + spermidine
Substrates and products: S-adenosyl-(5')-3-methylthio-1-propylamine + 1,4-diaminobutane -> 5'-methylthioadenosine + spermidine (product: + H+)
Metals and ions: Ca2+ (0.01 mM, activity increases by 200%); Co2+ (0.01 mM, activity increases by 352%); Cu2+ (0.01 mM, activity increases by 230%); K+ (not effective); Li+, Mn2+ and Zn2+, not effective; Na+ (not effective)
Inhibitors (-): DTNB (potent inhibition, activity is restored to more than 95% with 0.1 mM DTT); N-ethylmaleimide (potent inhibition)
KM: 0.0004 mM for S-adenosyl-(5')-3-methylthio-1-propylamine (pH 8.0, 37ºC); 0.0325 mM for 1,4-diaminobutane (pH 8.0, 37ºC)
Specific activity: 0.076 µmol/min/mg
Localisation: cytosol
Source tissue: stem (3 days old)
Subunits: monomer (1 * 74000, gel filtration and SDS-PAGE)
Molecular weight: 74000 Da (gel filtration and SDS-PAGE)
pH optimum: 8.5 (activity is 20% higher in Tris-HCl buffer than in phosphate buffer at the same pH)
Thermal stability: 25 °C (stable over 30 min); 37 °C (stable over 30 min); 50 °C (95% loss of activity over 30 min)
Stability: freeze-thawing inactivates; S-adenosyl-(5')-3-methylthio-1-propylamine protects from inhibitors when preincubated
Storage: 0-4ºC, 10% loss of activity after several months
Purification: ammonium sulfate fractionation, chromatography on DEAE-Sephacel, chromatography on Sephacryl S-300, chromatography on aminooctyl-Sepharose and ATPA-Sepharose, 319fold purified

Friesen, H.; Tanny, J.C.; Segall, J. SPE3, which encodes spermidine synthase, is required for full repression through NREDIT in Saccharomyces cerevisiae (1998), Genetics, 150, 59-73.
Organisms: Saccharomyces cerevisiae
Organism: SPE3 gene

Caruso, A.; Pellati, A.; Bosi, G.; Arena, N.; Stabellini, G. Effects of spermidine synthase inhibition on cytoskeletal organization in cultured chick embryo fibroblasts (1994), Eur. J. Histochem., 38, 245-252.
Organisms: Gallus gallus
Protein: chicken
Inhibitors (-): bis-cyclohexylammonium sulfate (in vitro, 0.2 mM provokes strong decrease in cellular spermidine content, inhibition in cell growth, decrease in DNA synthesis, alterations in cell morphology, disorganization of microfilaments and changes in microtubule network structure, impairs the rate of microtubule reappearance after disruption with colchicine, alterations are prevented with spermidine addition)
Source tissue: fibroblast (embryo, 7 days old)

Korolev, S.; Ikeguchi, Y.; Skarina T.; Beasley, S.; Arrowsmith, C.; Edwards, A.; Joachimiak, A.; Pegg, A.E.; Savchenko, A. The crystal structure of spermidine synthase with a multisubstrate adduct inhibitor (2002), Nat. Struct. Biol., 9, 27-31.
Organisms: Thermotoga maritima
Natural substrates and products: S-adenosyl-3-methylthio-1-propylamine + 1,4-diaminobutane -> 5'-methylthioadenosine + spermidine
Substrates and products: S-adenosyl-(5')-3-methylthio-1-propylamine + 1,3-diaminopropane -> ? (weak substrate); S-adenosyl-(5')-3-methylthio-1-propylamine + 1,4-diaminobutane -> 5'-methylthioadenosine + spermidine; S-adenosyl-(5')-3-methylthio-1-propylamine + spermidine -> 5'-methylthioadenosine + spermine (weak substrate); S-adenosyl-3-methylthio-1-propylamine + 1,5-diaminopentane -> 5'-methylthioadenosine + N-(3-aminopropyl)-1,5-diaminopentane (weak substrate)
Inhibitors (-): S-Adenosyl-1,8-diamino-3-thiooctane (IC50 of 0.0002 mM)
IC50: 0.0002 mM for S-Adenosyl-1,8-diamino-3-thiooctane (IC50 of 0.0002 mM)
KM: 0.02 mM for 1,4-diaminobutane (pH 7.5, 37ºC)
Subunits: tetramer (HPLC size-exclusion chromatography)
Molecular weight: 131000 Da (gel filtration)
pH optimum: 7.5
Temperature optimum: 90 °C (more active than at 37ºC)
Stability: tetramerization stabilizes
Crystal structure: hanging drop vapour diffusion, multiwavelength anomalous diffraction from selenomethionine containing crystals
Names used: PAPT

Lu, P.K.; Chien, S.Y.; Tsai, J.Y.; Fong, C.T.; Lee, M.J.; Huang, H.; Sun, Y.J. Crystallization and preliminary X-ray diffraction analysis of spermidine synthase from Helicobacter pylori (2004), Acta Crystallogr. Sect. D, 60, 2067-2069.
Organisms: Helicobacter pylori
Subunits: dimer (gel filtration and analytical ultracentrifugation)
Molecular weight: 30590 Da (calculated)
Cloning: expression in Escherichia coli

Dejima, H.; Kobayashi, M.; Takasaki, H.; Takeda, N.; Shirahata, A.; Samejima, K. Synthetic decarboxylated S-adenosyl-L-methionine as a substrate for aminopropyl transferases (2003), Biol. Pharm. Bull., 26, 1005-1008.
Organisms: Rattus norvegicus
Substrates and products: putrescine + (methyl-14C)-S-adenosylmethioninamine -> spermidine + ?; putrescine + S-5'-deoxyadenosyl-(5')-3-methylthiopropylamine -> spermidine + ?; putrescine + S-adenosylmethioninamine -> spermidine + 5'-methylthioadenosine
Source tissue: prostate gland

Goda, H.; Watanabe, T.; Takeda, N.; Kobayashi, M.; Wada, M.; Hosoda, H.; Shirahata, A.; Samejima, K. Mammalian spermidine synthase--identification of cysteine residues and investigation of the putrescine binding site (2004), Biol. Pharm. Bull., 27, 1327-1332.
Organisms: Rattus norvegicus
Inhibitors (-): 4-amino-1-butene; 4-methylenecyclohexylamine; 5-amino-1-pentene; 5-amino-1-pentyne; 6-amino-1-hexene; 6-amino-1-hexyne; Cyclohexylamine; not inhibitory: 4,4-dimethylcyclohexylamine; n-butylamine; n-Hexylamine; n-Pentylamine; trans-4-ethyl-cyclohexylamine; trans-4-hydroxycyclohexylamine; trans-4-Methylcyclohexylamine
Source tissue: prostate gland

Dufe, V.T.; Luersen, K.; Eschbach, M.L.; Haider, N.; Karlberg, T.; Walter, R.D.; Al-Karadaghi, S. Cloning, expression, characterisation and three-dimensional structure determination of Caenorhabditis elegans spermidine synthase (2005), FEBS Lett., 579, 6037-6043.
Organisms: Caenorhabditis elegans, Caenorhabditis elegans Bristol N2
Substrates and products: putrescine + S-adenosylmethioninamine -> spermidine + 5'-methylthioadenosine [Caenorhabditis elegans, Caenorhabditis elegans Bristol N2]
Inhibitors (-): Cyclohexylamine (IC50 2.4 +/- 0.7 microM) [Caenorhabditis elegans]; trans-4-Methylcyclohexylamine (IC50 7.2 microM) [Caenorhabditis elegans]
IC50: 0.0024 mM for Cyclohexylamine (IC50 2.4 +/- 0.7 microM) [Caenorhabditis elegans]; 0.0072 mM for trans-4-Methylcyclohexylamine (IC50 7.2 microM) [Caenorhabditis elegans]
KM: 0.111 mM for S-adenosylmethioninamine [Caenorhabditis elegans]; 0.158 mM for putrescine [Caenorhabditis elegans]
Specific activity: 1.8 µmol/min/mg [Caenorhabditis elegans]
Subunits: dimer (gel filtration, molecular weight of 78000) [Caenorhabditis elegans]
Molecular weight: 35000 Da (calculated) [Caenorhabditis elegans]; 38000 Da (SDS-PAGE, including His-tag of 3 kDA) [Caenorhabditis elegans]
Cloning: expression in Escherichia coli [Caenorhabditis elegans]

Franceschetti, M.; Fornale, S.; Tassonia, A.; Zuccherelli, K.; Mayer, M.J.; Bagni, N. Effects of spermidine synthase overexpression on polyamine biosynthetic pathway in tobacco plants (2004), J. Plant Physiol., 161, 989-1001.
Organisms: Datura stramonium
Substrates and products: S-adenosylmethioninamine + putrescine -> 5'-methylthioadenosine + spermidine
Specific activity: higher level of activity in 3 out of 4 transgenic clones. pH 7.5, 37°C
Cloning: expression in transgenic Nicotiana tabacum

Haider, N.; Eschbach, M.L.; Dias Sde, S.; Gilberger, T.W.; Walter, R.D.; Luersen, K. The spermidine synthase of the malaria parasite Plasmodium falciparum: molecular and biochemical characterisation of the polyamine synthesis enzyme (2005), Mol. Biochem. Parasitol., 142, 224-236.
Organisms: Plasmodium falciparum
Protein: spds (Q9NFS5)
Substrates and products: putrescine + S-adenosylmethioninamine -> spermidine + 5'-methylthioadenosine; spermidine + S-adenosylmethioninamine -> spermine + 5'-methylthioadenosine (in contrast to mammalian spermidine synthases, spermidine can replace to some extent putrescine as the aminopropyl acceptor)
Inhibitors (-): 1-Aminooxy-3-aminopropane (poor inhibition); 2-mercaptoethylamine (poor inhibition); 5'-methylthioadenosine (feedback inhibition); 5-amino-1-pentene (50% inhibition at 6.5 microM); Cyclohexylamine (50% inhibition at 19.7 microM); Dicyclohexylamine (poor inhibition); not inhibitory: S-adenosylmethioninamine concentrations up to 150 microM; trans-4-Methylcyclohexylamine (IC50 1.4 microM)
Ki: 0.00018 mM for trans-4-Methylcyclohexylamine
IC50: 0.0014 mM for trans-4-Methylcyclohexylamine (IC50 1.4 microM)
KM: 0.0353 mM for S-adenosylmethioninamine (pH 7.0, 37°C); 0.052 mM for putrescine (pH 7.0, 37°C)
Localisation: cytoplasm
Subunits: dimer (2 * 37000, SDS-PAGE)
Molecular weight: 37000 Da (2 * 37000, SDS-PAGE); 70000 Da (gel filtration)
Cloning: expression in Escherichia coli, without the first 29 amino acids of the N-terminal extension
Purification: metal affinity chromatography and gel filtration

Kasukabe, Y.; He, L.; Nada, K.; Misawa, S.; Ihara, I.; Tachibana, S. Overexpression of spermidine synthase enhances tolerance to multiple environmental stresses and up-regulates the expression of various stress-regulated genes in transgenic Arabidopsis thaliana (2004), Plant Cell Physiol., 45, 712-722.
Organisms: Cucurbita ficifolia
Substrates and products: S-adenosylmethioninamine + putrescine -> 5'-methylthioadenosine + spermidine
Specific activity: transgenic plants show 5 to 6fold increase in SPDS activity and 1.3 to 2fold increase in the free spermidine content in leaves over the wild type. Significant increase in activity upon chilling in wild type and transgenics. Slightly higher chill-induced increase in SPDS activity in transgenics. pH 8.0, 37°C
Cloning: expression in transgenic Arabidopsis thaliana plants under control of the cauliflower mosaic virus 35S promoter
Names used: SPDS

Lee, M.J.; Huang, C.Y.; Sun, Y.J.; Huang, H. Cloning and characterization of spermidine synthase and its implication in polyamine biosynthesis in Helicobacter pylori strain 26695 (2005), Protein Expr. Purif., 43, 140-148.
Organisms: Helicobacter pylori
Protein: speE (O25503)
Substrates and products: putrescine + S-adenosylmethioninamine => spermidine + 5'-methylthioadenosine
Molecular weight: 31900 Da (calculated)
Cloning: expression in Escherichia coli
Purification: Ni-NTA affinity chromatography

Enomoto, K.; Nagasaki, T.; Yamauchi, A.; Onoda, J.; Sakai, K.; Yoshida, T.; Maekawa, K.; Kinoshita, Y.; Nishino, I.; Kikuoka, S.; Fukunaga, T.; Kawamoto, K.; Numata, Y.; Takemoto, H.; Nagata, K. Development of high-throughput spermidine synthase activity assay using homogeneous time-resolved fluorescence (2006), Anal. Biochem., 351, 229-240.
Organisms: Homo sapiens
Natural substrates and products: S-adenosylmethioninamine + putrescine -> 5'-S-methyl-5'-thioadenosine + spermidine
Inhibitors (-): 4-methylcyclohexylamine; S-adenosyl-L-methionine (above 0.01 mM)
Specific activity: development of a high-throughput assay using homogeneous time-resolved fluorescence based on energy transfer from europium cryptate as a donor to crosslinked allophycocyanin XL665 as an acceptor, involving a competitive immunoassay, overview
Subunits: dimer (2 * 35000-40000, recombinant FLAG-tagged enzyme, SDS-PAGE)
pH optimum: 7.4 (assay at)
Temperature optimum: 22 °C (assay at room temperature)
Cloning: overexpression of soluble FLAG-tagged enzyme in HEK-293T cell cytoplasm
Purification: recombinant FLAG-tagged enzyme from HEK-293 cells by affinity chromatography
Names used: SPDS

Roberts, S.C.; Jiang, Y.; Gasteier, J.; Frydman, B.; Marton, L.J.; Heby, O.; Ullman, B. Leishmania donovani polyamine biosynthetic enzyme overproducers as tools to investigate the mode of action of cytotoxic polyamine analogs (2007), Antimicrob. Agents Chemother., 51, 438-445.
Organisms: Leishmania donovani
Protein: clone DI700
Natural substrates and products: S-adenosylmethioninamine + putrescine -> 5'-S-methyl-5'-thioadenosine + spermidine (polyamine biosynthetic enzyme)
Substrates and products: S-adenosylmethioninamine + putrescine -> 5'-S-methyl-5'-thioadenosine + spermidine
Inhibitors (-): Berenil; CGC-11038 (polyamine analogue); CGC-11098 (polyamine analogue); CGC-11099 (polyamine analogue); CGC-11108 (polyamine analogue); CGC-11114 (polyamine analogue); CGC-11121 (polyamine analogue); CGC-11122 (polyamine analogue); CGC-11144 (polyamine analogue); CGC-11150 (polyamine analogue); CGC-11157 (polyamine analogue); CGC-11158 (polyamine analogue); CGC-11159 (polyamine analogue); CGC-11160 (polyamine analogue); CGC-11172 (polyamine analogue); CGC-11175 (polyamine analogue); CGC-11207 (polyamine analogue); CGC-11211 (polyamine analogue); CGC-11217 (polyamine analogue); CGC-11226 (polyamine analogue); CGC-11227 (polyamine analogue); CGC-11231 (polyamine analogue); CGC-11235 (polyamine analogue); CGC-11237 (polyamine analogue); CGC-11239 (polyamine analogue); CGC-11241 (polyamine analogue); mitoguazone; inhibitory potency of diverse polyamine analogues on the polyamine biosynthesis in wild-type strain and strains overexpressing polyamine biosynthetic enzymes, EC50 values, overview; n-butylamine (specific inhibitor of the enzyme in vivo and in vitro); Pentamidine
Localisation: episome
Source tissue: promastigote
Variants: a strain overexpressing the enzyme shows a high level of resistance to n-butylamine, overview
Cloning: overexpression of the enzyme in strain clone DI700 episomes
Names used: SPDSYN; spermidine synthase

Wu, H.; Min, J.; Ikeguchi, Y.; Zeng, H.; Dong, A.; Loppnau, P.; Pegg, A.E.; Plotnikov, A.N. Structure and mechanism of spermidine synthases (2007), Biochemistry, 46, 8331-8339.
Organisms: Homo sapiens, Thermotoga maritima
Protein: SRM (P19623) [Homo sapiens]; speE (Q9WZC2) [Thermotoga maritima]
Reaction and mechanism: S-adenosyl 3-(methylsulfanyl)propylamine + putrescine = S-methyl-5'-thioadenosine + spermidine (general mechanistic hypothesis for the aminopropyl transfer reaction) [Homo sapiens, Thermotoga maritima]
Natural substrates and products: S-adenosylmethioninamine + putrescine -> 5'-S-methyl-5'-thioadenosine + spermidine [Homo sapiens, Thermotoga maritima]
Substrates and products: 5'-methyl,5'-deoxymethylthioadenosine + putrescine -> ? (low activity) [Homo sapiens, Thermotoga maritima]; amine substrate specificity, overview [Homo sapiens, Thermotoga maritima]; S-adenosylmethioninamine + putrescine -> 5'-S-methyl-5'-thioadenosine + spermidine (the enzyme is highly specific for putrescine) [Homo sapiens]; S-adenosylmethioninamine + putrescine -> 5'-S-methyl-5'-thioadenosine + spermidine (the enzyme shows a relatively low substrate specificity for putrescine) [Thermotoga maritima]; S-adenosylmethioninamine + putrescine -> spermidine + 5'-methylthioadenosine (low activity) [Homo sapiens, Thermotoga maritima]
Inhibitors (-): S-Adenosyl-1,8-diamino-3-thiooctane [Thermotoga maritima]
KM: knetics of wild-type and mutant enzymes [Thermotoga maritima]; 0.0075 mM for S-adenosylmethioninamine (pH 7.5, 37°C, recombinant enzyme) [Thermotoga maritima]; 0.009 mM for S-adenosylmethioninamine (pH 7.5, 37°C, recombinant enzyme) [Homo sapiens]; 0.019 mM for putrescine (pH 7.5, 37°C, recombinant enzyme) [Thermotoga maritima]; 0.02 mM for putrescine (pH 7.5, 37°C, recombinant enzyme) [Homo sapiens]
kcat: 0.012 s-1 for putrescine (pH 7.5, 80°C, recombinant mutant D101I) [Thermotoga maritima]; 0.012 s-1 for S-adenosylmethioninamine (pH 7.5, 80°C, recombinant mutant D101I) [Thermotoga maritima]; 0.014 s-1 for putrescine (pH 7.5, 80°C, recombinant mutant D170A) [Thermotoga maritima]; 0.014 s-1 for S-adenosylmethioninamine (pH 7.5, 80°C, recombinant mutant D170A) [Thermotoga maritima]; 0.77 s-1 for putrescine (pH 7.5, 37°C, recombinant wild-type enzyme) [Thermotoga maritima]; 0.77 s-1 for S-adenosylmethioninamine (pH 7.5, 37°C, recombinant wild-type enzyme) [Thermotoga maritima]; 1.5 s-1 for putrescine (pH 7.5, 80°C, recombinant mutant D173A) [Thermotoga maritima]; 1.5 s-1 for S-adenosylmethioninamine (pH 7.5, 80°C, recombinant mutant D173A) [Thermotoga maritima]; 1.9 s-1 for putrescine (pH 7.5, 37°C, recombinant enzyme) [Homo sapiens]; 1.9 s-1 for S-adenosylmethioninamine (pH 7.5, 37°C, recombinant enzyme) [Homo sapiens]; 8.1 s-1 for putrescine (pH 7.5, 80°C, recombinant mutant Y76F) [Thermotoga maritima]; 8.1 s-1 for S-adenosylmethioninamine (pH 7.5, 80°C, recombinant mutant Y76F) [Thermotoga maritima]; 22.7 s-1 for putrescine (pH 7.5, 80°C, recombinant wild-type enzyme) [Thermotoga maritima]; 22.7 s-1 for S-adenosylmethioninamine (pH 7.5, 80°C, recombinant wild-type enzyme) [Thermotoga maritima]
Variants: D101I (site-directed mutagenesis, almost inactive mutant) [Thermotoga maritima]; D170A (site-directed mutagenesis, the mutsnt shows reduced activity compared to the wild-type enzyme) [Thermotoga maritima]; D173A (site-directed mutagenesis, the mutsnt shows reduced activity compared to the wild-type enzyme) [Thermotoga maritima]; Y76F (site-directed mutagenesis, the mutsnt shows reduced activity compared to the wild-type enzyme) [Thermotoga maritima]
Subunits: structure analysis, comparison to the enzyme from Thermotoga maritima [Homo sapiens]; structure analysis, comparison to the human enzyme [Thermotoga maritima]
pH optimum: 7.5 (assay at) [Homo sapiens]
Temperature optimum: 37 °C (assay at) [Homo sapiens]; 37-80 °C (assay at) [Thermotoga maritima]
Temperature range: 37-80 °C [Thermotoga maritima]; 37-50 °C [Homo sapiens]
Thermal stability: 80 °C (2 min, purified recombinant enzyme, stable) [Thermotoga maritima]; 80 °C (2 min, recombinant enzyme, inactivation) [Homo sapiens]
Crystal structure: purified recombinant enzyme free or in complex with spermidine, putrescine, 5'-methyl, 5'-deoxymethylthioadenosine, and S-adenosylmethionine, hanging drop vapor diffusion method, 20°C, 10 mg/ml protein solution is mixed with reservoir solution, containing 20-25% PEG 3350, 0.1 M (NH4)2SO4, 0.1 M HEPES-NaOH, pH 7.5, and ligands in a ratio of 1: 5 enzyme-ligand, X-ray diffraction structure determination and analysis at 1.9-2.1 A resolution [Homo sapiens]
Cloning: expression of the His-tagged enzyme in Escherichia coli strain BL21 (DE3) [Homo sapiens]
Purification: recombinant His-tagged enzyme from Escherichia coli strain BL21 (DE3) by nickel affinity chromatography [Homo sapiens]
Names used: SPDSYN [Homo sapiens, Thermotoga maritima]

Kobayashi, M.; Watanabe, T.; Xu, Y.J.; Tatemori, M.; Goda, H.; Niitsu, M.; Shirahata, A.; Samejima, K. Control of spermidine and spermine levels in rat tissues by trans-4-methylcyclohexylamine, a spermidine-synthase inhibitor (2005), Biol. Pharm. Bull., 28, 569-573.
Organisms: Rattus norvegicus
Protein: male Donryu rats
Natural substrates and products: S-adenosylmethioninamine + putrescine -> 5'-S-methyl-5'-thioadenosine + spermidine
Inhibitors (-): trans-4-Methylcyclohexylamine (in vitro and in vivo inhibition, reduces the spermidine and spermine content in rat tissue after oral application, quantification, overview)
Source tissue: intestine; kidney; liver; spleen